GMP biosynthesis in Sinorhizobium medicae (strain WSM419) (Ensifer medicae)

Class: Purine metabolism

Sub-pathway: GMP from XMP (L-Gln route)
Step 1 of 1: GMP synthase [glutamine-hydrolyzing], gene guaA (Smed_3517), UniProt A6UFA3, EC 6.3.5.2
  XMP + L-glutamine + ATP + H2O = GMP + L-glutamate + AMP + diphosphate + 2 H(+) [RHEA:11680]
  Function: Catalyzes the synthesis of GMP from XMP.
  Evidence for the pathway: by sequence model
